matairesinol biosynthesis (MetaCyc pathway; reactions matched in BKMS-react)

1. (-)-secoisolariciresinol + NADP+ = (+)-lariciresinol + NADPH + H+
   enzyme: (+)-lariciresinol reductase (EC 1.23.1.2)
   note: natural substrates
   ids: MetaCyc RXN-8679; BRENDA BR50384
2. (-)-secoisolariciresinol + NAD+ = (3R,4R)-3,4-bis(4-hydroxy-3-methoxybenzyl)tetrahydro-2-furanol + NADH + H+
   enzyme: no enzyme assigned
   note: natural substrates
   ids: MetaCyc RXN-8680
3. (+)-secoisolariciresinol + NADP+ = (-)-lariciresinol + NADPH + H+
   enzyme: (-)-pinoresinol reductase (EC 1.23.1.3) [Arabidopsis thaliana PRR1, PRR2]; (-)-lariciresinol reductase (EC 1.23.1.4)
   note: natural substrates
   ids: MetaCyc RXN-8684; BRENDA BR50386
4. coniferyl alcohol + dioxygen = coniferyl alcohol radical + H2O
   enzyme: laccase (EC 1.10.3.2) [Arabidopsis thaliana LAC10, LAC11, LAC12, LAC13, LAC14, TT10, LAC16, LAC17, LAC1, LAC2, LAC3, IRX12; Bacillus subtilis subsp. subtilis str. 168 cotA]
   note: natural substrates
   ids: MetaCyc RXN-17351
5. coniferyl alcohol + hydrogen peroxide = coniferyl alcohol radical + H2O
   enzyme: peroxidase (EC 1.11.1.7) [Homo sapiens EPX, LPO; Mus musculus Epx, Lpo; Arabidopsis thaliana PER10, PER11, PER12, PER13, PER14, PER15, PER16, PER17, PER18, PER19, PER1, PER20]
   note: natural substrates
   ids: MetaCyc RXN-17352
6. (+)-lariciresinol + NADP+ = (+)-pinoresinol + NADPH + H+
   enzyme: (+)-pinoresinol reductase (EC 1.23.1.1) [Arabidopsis thaliana PRR1]; (+)-lariciresinol reductase (EC 1.23.1.2)
   note: natural substrates
   ids: MetaCyc RXN-8678; BRENDA BR50383
7. (3R,4R)-3,4-bis(4-hydroxy-3-methoxybenzyl)tetrahydro-2-furanol + NAD+ = H+ + (-)-matairesinol + NADH
   enzyme: no enzyme assigned
   note: natural substrates
   ids: MetaCyc RXN-8681
8. (-)-lariciresinol + NADP+ = (-)-pinoresinol + NADPH + H+
   enzyme: (-)-pinoresinol reductase (EC 1.23.1.3) [Arabidopsis thaliana PRR1, PRR2]; (-)-lariciresinol reductase (EC 1.23.1.4)
   note: natural substrates
   ids: MetaCyc RXN-8683; BRENDA BR50385
9. coniferyl alcohol radical = (-)-pinoresinol
   enzyme: no enzyme assigned
   note: natural substrates
   ids: MetaCyc RXN-17353
10. coniferyl alcohol radical = (+)-pinoresinol
   enzyme: no enzyme assigned
   note: natural substrates
   ids: MetaCyc RXN-8677
Gene names in square brackets are Swiss-Prot proteins with that EC number.